T16AInh-A01
Homo sapiens, Comparative Toxicogenomics Database, MeSH C578466

Effects on cell and tissue processes:
- T16AInh-A01 inhibits the reaction [Adenosine Triphosphate results in increased chloride transmembrane transport], in Thyroid Gland, Cell Line (PMID 33872679)
